senecionine
Mus musculus, Comparative Toxicogenomics Database, MeSH C009237

Senecionine results in decreased expression of protein:
- Abca3, Acsl4, Aif1, AMY2, Apcs, Apob, Apoc1, Apoh, Apom, Aqp4, Arl6ip1, Arl6ip4, Atp13a2, Atp5if1, B3galt1, Bnip3, Bod1l, C3, C4b, Hc, Cav1, Cavin3, Ccdc137, Ccpg1, Cd163, Cd300lg, Cdadc1, Cdkal1, Cel, Cfh, Cgnl1, Chtop, Cirsr, Ckmt1, Clec3b, Clec4f, Cnbp, Cntrl, Col18a1, Cpa1, Cpb2, Creld1, Creld2, Crip1, Ctrb1, Cxcl12, Cyp2c39, Dedd, Dip2a, Dmbt1, Dnajc12, Dnajc15, Dynll2, Egfr, Eif3g, Eif4b, Elf1, Elovl1, Eng, Esrra, Etv6, Ext1, Fdft1, Fgl1, Fis1, Fmr1, Fndc3b, Folr2, Frmd4b, Ftsj3, Fyb2, Fyttd1, Gc, Ghr, Grn, H1f4, Haus2, Hdlbp, Hic2, Hmgcr, Hnf1a, Hp, Hypk, Igfbp4, Il13ra1, Il6st, Inip, Itih2, Itih3, Itm2b, Jchain, Krt19, Ktn1, Larp4, Lgals2, Lin37, Lrp1, Lrrc59, Maco1, Map7, Mapre2, Mgat5, Mib2, Micos10, Mpdu1, Msmo1, Mtss1, Mtus1, N4bp2l1, mt-Nd3, Nfia, Nifk, Nop16, Nr1h4, Nrp1, Ntm, Nucks1, Orm1, Orm2, Pabpc1, Parp1, Pcsk9, Pde7b, Pdia2, Pdzrn3, Per3, Phf14, Pid1, Pigr, Pkd2, Pld1, Plg, Pml, Ppp1r3b, Prg4, Prlr, Prox1, Prr12, Psap, Psip1, Ptprd, Rab11a, Rbis, Rbm3, Rcl1, Rexo4, Ring1, Rpl34, Rpl36, Rps27 (PMID 35357534)
- Rrbp1, Rsl24d1, Rxra, Saa1, Saa2, Saa4, Sarnp, Scd1, Sdc2, Sdc4, Secisbp2l, Sema3e, Sema4b, Serpina10, Serpina3m, Serpina3n, Sh3bp5, Sh3pxd2a, Slc16a12, Slc30a10, Slc31a2, Slc38a4, Slc39a14, Slc3a1, Slc6a12, Smc6, Smoc1, Snd1, Soat1, Sqle, Srebf1, Steap4, Syf2, Tma7, Tmem176a, Tmem176b, Tmem208, Tmem87b, Tnip2, Topors, Tox, Tsr2, Ttr, Ubl3, Utp11, Wdr53, Wdr82, Xylt2, Yipf5, Zg16 (PMID 35357534)

Senecionine results in increased expression of protein:
- Abhd11, Abtb2, Acaa1a, Acaa1b, Acot13, Acot2, Acot3, Acot4, Acss3, Adh1, Akap12, Aldh1b1, Anapc2, Anxa1, Aqp8, Atf3, Atp2a3, Atp6v1h, Atpaf2, Bcl3, Bpgm, Btc, Ca1, Ca2, Ca5a, Ca5b, Camp, Cd177, Cd47, Cdkn1a, Cep97, Ces1f, Champ1, Chil3, Cib1, Cops3, Coro1a, mt-Co3, Ctdnep1, Ctsg, Cyp2a4, Cyp2a5, Cyp2b19, Dbr1, Dguok, Dnajb9, Dph5, Dusp1, Eno3, Entpd5, Epha2, Epm2a, Erp29, Etnppl, Ets2, F13a1, Fahd2a, Fbxo21, Fmo3, G0s2, G6pdx, Gckr, Gcsh, Gpatch4, Gpcpd1, Gpsm3, Grpel1, Gsta1, Hba, Hbb-b1, Hoga1, Hsd3b1, Ift25, Ighg1, Ighg2b, Impdh2, Isca1, Isg15, Itgam, Itgb2l, Jmjd6, Junb, Lonp1, Ltf, Lyz2, Maff, Mafk, Map2k3, Mbl2, Mettl21a, Mgme1, Mmp9, Mmrn1, Mpo, Mpst, Mrpl42, Mthfd1l, Napsa, Ncf4, Ngp, Npl, Nr1d1, Nudt7, Oxsm, Pdcl, Pde12, Piezo1, Plcg2, Plin2, Pnpla2, Polr1g, Ppif, Prdx3, Psmd10, Rassf1, Rc3h1, Rplp1, Rragb, Rrn3, Rsad2, S100a4, S100a6, S100a9, Sdr42e1, Serpina7, Sft2d3, Slc16a2, Slc25a47, Slc2a3, Sri, Ston1, Suclg2, Sult1a1, Surf2, Tdrd1, Tecpr1, Tgfb1, Thbs1, Tmem144, Tmem35b, Treml1, Trp53, Tstd3, Tuft1, Uckl1, Vps36, Xpa, Zcchc10, Zfp36l1, Zfp106 (PMID 35357534)
- Gpt (PMID 31606820)

Senecionine results in decreased expression of mRNA:
- Abcb1b, Abcb11, Abcb4, Abcc2, Abcc3, Abcc4, Axin2, Cyp1a2, Cyp2e1, Cyp3a11, Cyp7a1, Lgr5, Nr0b2, Nr1i3, NR1I4, Slc10a1, Slc22a1, Slc22a7, Slco1b2, Sult2a1, Ugt2b1 (PMID 31606820)
- Mmp2, Nr1h4 (PMID 38703205)

Senecionine results in increased expression of mRNA:
- Cd47, Mmp9, Tgfb1, Thbs1, Trp53 (PMID 35357534)
- Abcc1, Lcn2, Mt2, Saa3 (PMID 31606820)
- Cyp7a1, Cyp8b1 (PMID 38703205)

Senecionine affects the expression of mRNA:
- Cyp2b10 (PMID 31606820)
- Cyp7a1 (PMID 38703205)

Senecionine results in increased activity of protein:
- Gpt (PMID 38703205)

Interactions in context:
- obeticholic acid inhibits the reaction [senecionine results in decreased expression of CYP7A1 mRNA] (PMID 38703205)
- NR1H4 protein affects the reaction [senecionine results in increased activity of GPT protein] (PMID 38703205)
- obeticholic acid inhibits the reaction [senecionine results in increased activity of GPT protein] (PMID 38703205)
- POR protein affects the reaction [senecionine results in increased expression of GPT protein] (PMID 31606820)
- Leu-Ser-Lys-Leu peptide inhibits the reaction [senecionine results in increased expression of MMP9 mRNA] (PMID 35357534)
- obeticholic acid inhibits the reaction [senecionine results in decreased expression of NR0B2 mRNA] (PMID 38703205)
- NR1H4 protein affects the susceptibility to senecionine (PMID 38703205)
- obeticholic acid inhibits the reaction [senecionine results in decreased expression of NR1H4 mRNA] (PMID 38703205)
- POR protein affects the susceptibility to senecionine (PMID 31606820)
- Leu-Ser-Lys-Leu peptide inhibits the reaction [senecionine results in increased expression of THBS1 mRNA] (PMID 35357534)
- senecionine promotes the reaction [Pyrrolizidine Alkaloids binds to THBS1 protein] (PMID 35357534)

Effects on cell and tissue processes:
- POR protein affects the reaction [senecionine results in increased bile acid biosynthetic process], in Blood (PMID 31606820)
- senecionine results in increased bile acid biosynthetic process, in Blood (PMID 31606820)
- NR1H4 protein affects the reaction [[senecionine affects bile acid metabolic process] which results in increased abundance of Bile Acids and Salts], in Serum (PMID 38703205)
- obeticholic acid inhibits the reaction [[senecionine affects bile acid metabolic process] which results in increased abundance of Bile Acids and Salts], in Serum (PMID 38703205)
- obeticholic acid inhibits the reaction [[senecionine affects bile acid metabolic process] which results in increased abundance of Cholic Acid], in Liver (PMID 38703205)
- obeticholic acid inhibits the reaction [[senecionine affects bile acid metabolic process] which results in increased abundance of Cholic Acids], in Liver (PMID 38703205)
- obeticholic acid inhibits the reaction [[senecionine affects bile acid metabolic process] which results in increased abundance of Taurocholic Acid], in Liver (PMID 38703205)
- senecionine affects bile acid metabolic process, in Serum (PMID 38703205)
- [senecionine affects bile acid metabolic process] which results in decreased abundance of Cholic Acids, in Bile (PMID 38703205)
- [senecionine affects bile acid metabolic process] which results in increased abundance of Bile Acids and Salts, in Serum (PMID 38703205)
- [senecionine affects bile acid metabolic process] which results in increased abundance of Chenodeoxycholic Acid, in Serum (PMID 38703205)
- [senecionine affects bile acid metabolic process] which results in increased abundance of Cholic Acid, in Serum (PMID 38703205)
- [senecionine affects bile acid metabolic process] which results in increased abundance of Cholic Acid, in Liver (PMID 38703205)
- [senecionine affects bile acid metabolic process] which results in increased abundance of Cholic Acids, in Serum (PMID 38703205)
- [senecionine affects bile acid metabolic process] which results in increased abundance of Cholic Acids, in Liver (PMID 38703205)
- [senecionine affects bile acid metabolic process] which results in increased abundance of Deoxycholic Acid, in Serum (PMID 38703205)
- [senecionine affects bile acid metabolic process] which results in increased abundance of Taurocholic Acid, in Serum (PMID 38703205)
- [senecionine affects bile acid metabolic process] which results in increased abundance of Taurocholic Acid, in Liver (PMID 38703205)
- [senecionine affects bile acid metabolic process] which results in increased abundance of Taurodeoxycholic Acid, in Serum (PMID 38703205)
- [senecionine affects bile acid metabolic process] which results in increased abundance of Ursodeoxycholic Acid, in Serum (PMID 38703205)
- [senecionine affects bile acid metabolic process] which results in increased abundance of ursodoxicoltaurine, in Serum (PMID 38703205)
- senecionine affects canalicular bile acid transport, in Liver (PMID 31606820)
- [senecionine affects canalicular bile acid transport] which results in decreased transport of cholyl-lysylfluorescein, in Liver (PMID 31606820)
- senecionine metabolite results in increased cell death, in Liver, Capillaries, Endothelial Cells (PMID 31606820)
- POR protein affects the reaction [senecionine results in decreased cellular metabolic process], in Hepatocytes, Cells, Cultured (PMID 31606820)
- senecionine results in decreased cellular metabolic process, in Hepatocytes, Cells, Cultured (PMID 31606820)
- senecionine results in increased inflammatory response, in Liver (PMID 31606820)
- NR1H4 protein affects the reaction [senecionine results in increased L-aspartate:2-oxoglutarate aminotransferase activity], in Serum (PMID 38703205)
- obeticholic acid inhibits the reaction [senecionine results in increased L-aspartate:2-oxoglutarate aminotransferase activity], in Serum (PMID 38703205)
- senecionine results in increased L-aspartate:2-oxoglutarate aminotransferase activity, in Serum (PMID 38703205)
- POR protein affects the reaction [senecionine results in increased necrotic cell death], in Liver (PMID 31606820)
- senecionine results in increased necrotic cell death, in Liver (PMID 31606820)
- senecionine results in increased platelet aggregation, in Liver, Capillaries (PMID 31606820)
- Leu-Ser-Lys-Leu peptide inhibits the reaction [senecionine results in increased post-translational protein modification], in Serum (PMID 35357534)
- Leu-Ser-Lys-Leu peptide inhibits the reaction [[senecionine results in increased post-translational protein modification] which results in increased abundance of Pyrrolizidine Alkaloids], in Serum (PMID 35357534)
- senecionine results in increased post-translational protein modification, in Serum (PMID 35357534)
- [senecionine results in increased post-translational protein modification] which results in increased abundance of Pyrrolizidine Alkaloids, in Serum (PMID 35357534)
